Organism: Homo sapiens
Location: Cytoplasmic vesicle; Membrane; Single-pass membrane protein; Single-pass membrane protein; secretory vesicle; Cell junction; synapse; synaptic vesicle membrane
General function: Involved in transporter activity
Specific function: May be involved in Ca(2+)-dependent exocytosis of secretory vesicles through Ca(2+) and phospholipid binding to the C2 domain or may serve as Ca(2+) sensors in the process of vesicular trafficking and exocytosis
Domains: C2 (PF00168)

## Associated metabolites
Calcium

## Gene Ontology
Component: cell part; organelle; membrane; vesicle; cytoplasmic vesicle; cytoplasmic membrane-bounded vesicle; coated vesicle; clathrin-coated vesicle; synaptic vesicle
Function: transporter activity
Process: establishment of localization; transport

## References
PMID 14702039, PMID 15489334, PMID 16710414, PMID 17974005, PMID 7584044, PMID 12925569

Protein: Synaptotagmin-11 (gene SYT11, UniProt Q9BT88, HMDBP08026, locus 1q21.2); also called Synaptotagmin XI, SytXI